OR5B21 (olfactory receptor, family 5, subfamily B, member 21)
Signalling relations curated in SPIKE. Organism: Homo sapiens.

Member of: Olfactory receptors-F5 (family)